Regulon: FHY3 regulon
Species: Arabidopsis thaliana
Database: AGRIS AtRegNet
Regulator gene: AT3G22170, far-red elongated hypocotyls 3

Activated targets (5):
- ABI5 (AT2G36270), Basic-leucine zipper (bZIP) transcription factor family protein: direct, Tang et al.
- FHY1 (AT2G37678), far-red elongated hypocotyl 1: direct, Lin et al.
- FHL (AT5G02200), far-red-elongated hypocotyl1-like protein: direct, Lin et al.
- ELF4 (AT2G40080), EARLY FLOWERING-like protein (DUF1313): direct, Ouyang et al. 2011, PMID 21499259
- HEMB1 (AT1G69740), Aldolase superfamily protein: direct, PMID 22634759

Repressed targets (1):
- GA2OX6 (AT1G02400), gibberellin 2-oxidase 6: direct, Ouyang et al.
